mir33 (ZFIN:ZDB-MIRNAG-041229-1)
GO-CAM causal activity model. Organism: Danio rerio.

Annotated activities:
- ZDB-MIRNAG-041229-1 has no recorded molecular function [no data found: GO_REF:0000015]
- ZDB-MIRNAG-041229-1 acts causally upstream of or within miRNA-mediated post-transcriptional gene silencing [author statement without traceable support: PMID 12007417]
Other statements:
- ZDB-MIRNAG-041229-1 has no recorded location [no data found: GO_REF:0000015]